# rno-let-7i-5p

Organism: Rattus norvegicus
Source: miRTarBase
Content: experimentally tested microRNA to target interactions; genes are those of the organism named

Repressed targets with strong evidence (2):
- Ntrk3 (neurotrophic receptor tyrosine kinase 3): Immunofluorescence, Luciferase reporter assay, Western blotting; PMID 34020702
- Faslg (Fas ligand): Luciferase reporter assay; PMID 28350318
